MNXR132502: kynurenine--oxoglutarate transaminase

Reaction: Unknown + 4-(2-aminophenyl)-2,4-dioxobutanoate = 3-methyl-2-oxopentanoate + L-kynurenine
Not balanced or not checked.
Compounds:
- Unknown (MNXM1104963; sabiorkM:7)
- 4-(2-aminophenyl)-2,4-dioxobutanoate (MNXM466; chebi:58147), C10H8NO4, charge -1, SMILES NC1=C(C(=O)CC(=O)C(=O)[O-])C=CC=C1
- 3-methyl-2-oxopentanoate (MNXM1363844; chebi:28654), C6H9O3, charge -1, SMILES CCC(C)C(=O)C(=O)[O-]
- L-kynurenine (MNXM733142; chebi:57959), C10H12N2O3, charge 0, SMILES NC1=CC=CC=C1C(=O)C[C@H]([NH3+])C(=O)[O-]
EC numbers: 2.6.1.7 (kynurenine--oxoglutarate transaminase)

The same reaction in each source database:
- SABIO-RK 13964: L-Kynurenine + 3-Methyl-2-oxopentanoate = Unknown + 4-(2-Aminophenyl)-2,4-dioxobutanoate
